HBZ: innate immunity interactions
Curated in InnateDB. Organism: Homo sapiens.

- HBZ interacts with NFYB (physical association; HBZ dna). electrophoretic mobility supershift assay, lymphocyte, chronic myeloid leukemia cell line, PMID 9642249
- IKBKG interacts with HBZ (physical association). protein array, PMID 20098747